Organism: Mus musculus
Source: CORUM
Cell line: transfected 293T cells
Purification: far western blotting
Reference: PMID 7972043

Subunits (3):
- Btk (Bruton agammaglobulinemia tyrosine kinase): Tyrosine-protein kinase BTK
- Gnb1 (guanine nucleotide binding protein (G protein), beta 1): Guanine nucleotide-binding protein G
- Gng2 (guanine nucleotide binding protein (G protein), gamma 2): Guanine nucleotide-binding protein G

Complex: G protein complex (Btk, Gng2, Gnb1)
The pleckstrin homology domain of Btk was shown to interact with the beta gamma dimer of heterotrimeric guanine nucleotide-binding proteins (G proteins). A highly conserved tryptophan residue in subdomain 6 of the pleckstrin homology domain was shown to play a critical role in the binding. The interaction of Btk with beta gamma suggests the existence of a unique connection between cytoplasmic tyrosine kinases and G proteins in cellular signal transduction.
Functions: G-protein coupled receptor signaling pathway; cell differentiation
Disease: Deficient expression or function of Bruton tyrosine kinase (Btk) causes human X chromosome-linked agammaglobulinemia (XLA) or murine X chromosome-linked immunodeficiency (XID).
